# References for The Chemosynthetic Macromolecule-Extended Pillararene Macrocycle NanoPore (EPM-NP) Family (TC 1.D.321)

Chen, L., , Y. Cai, , W. Feng, , and L. Yuan,. (2019). Pillararenes as macrocyclic hosts: a rising star in metal ion separation. Chem Commun (Camb) 55: 7883-7898.
Qiao, D., H. Joshi, H. Zhu, F. Wang, Y. Xu, J. Gao, F. Huang, A. Aksimentiev, and J. Feng. (2021). Synthetic Macrocycle Nanopore for Potassium-Selective Transmembrane Transport. J. Am. Chem. Soc. 143: 15975-15983.
Wu, Y., H. Li, Y. Yan, X. Shan, M. Zhao, Q. Zhao, X. Liao, and M. Xie. (2019). Pillararene-Containing Polymers with Tunable Conductivity Based on Host-Guest Complexations. ACS Macro Lett 8: 1588-1593.
Zhang, H., , Z. Liu, , and Y. Zhao,. (2018). Pillararene-based self-assembled amphiphiles. Chem Soc Rev 47: 5491-5528.